Air Pollutants (part 47 of 72)
Homo sapiens, Comparative Toxicogenomics Database, MeSH D000393

- [Air Pollutants results in increased abundance of Particulate Matter] which results in decreased expression of PPT2 mRNA (PMID 38156290)
- [Air Pollutants results in increased abundance of Ozone] which affects the expression of PPTC7 mRNA (PMID 35430440)
- [Smoke results in increased abundance of Air Pollutants] which results in increased expression of PQBP1 mRNA (PMID 38245732)
- [Air Pollutants results in increased abundance of Particulate Matter] which results in decreased expression of PRADC1 mRNA (PMID 37586242, 38156290)
- [Air Pollutants results in increased abundance of Ozone] which affects the expression of PRAF2 mRNA (PMID 35430440)
- [Air Pollutants results in increased abundance of Ozone] which affects the expression of PRAM1 mRNA (PMID 35430440)
- [Air Pollutants results in increased abundance of Particulate Matter] which results in increased expression of PRB1 mRNA (PMID 37586242)
- [Air Pollutants results in increased abundance of Particulate Matter] which results in increased expression of PRB3 mRNA (PMID 37586242)
- [Air Pollutants results in increased abundance of Particulate Matter] which results in increased expression of PRB4 mRNA (PMID 37586242)
- [Air Pollutants results in increased abundance of Particulate Matter] which results in decreased expression of PRC1 mRNA (PMID 37586242)
- [Air Pollutants results in increased abundance of Particulate Matter analog] which results in increased expression of PRCD mRNA (PMID 38156290)
- [Air Pollutants results in increased abundance of Particulate Matter] which results in increased expression of PRDM1 mRNA (PMID 38156290)
- [Air Pollutants results in increased abundance of Particulate Matter] which results in increased expression of PRDM12 mRNA (PMID 37586242)
- [Air Pollutants results in increased abundance of [Acrolein co-treated with methacrylaldehyde co-treated with alpha-pinene co-treated with Ozone]] which results in increased expression of PRDM15 mRNA (PMID 32699268)
- [Air Pollutants results in increased abundance of [Acrolein co-treated with methacrylaldehyde co-treated with alpha-pinene co-treated with Ozone]] which results in increased expression of PRDM2 mRNA (PMID 32699268)
- [Air Pollutants results in increased abundance of Ozone] which affects the expression of PRDM2 mRNA (PMID 35430440)
- [Air Pollutants results in increased abundance of Particulate Matter analog] which results in increased expression of PRDM4 mRNA (PMID 38156290)
- [Air Pollutants results in increased abundance of Particulate Matter] which results in increased expression of PRDM4 mRNA (PMID 38156290)
- [Air Pollutants results in increased abundance of Particulate Matter analog] which results in increased expression of PRDM5 mRNA (PMID 38156290)
- [Air Pollutants results in increased abundance of Particulate Matter] which results in decreased expression of PRDM5 mRNA (PMID 37586242)
- [Air Pollutants results in increased abundance of Particulate Matter] which results in increased expression of PRDM7 mRNA (PMID 37586242)
- [Air Pollutants results in increased abundance of Particulate Matter] which results in increased expression of PRDM8 mRNA (PMID 37586242)
- [Air Pollutants results in increased abundance of [Benzo(a)pyrene co-treated with ceric oxide]] which results in decreased oxidation of PRDX1 protein modified form (PMID 36982514)
- [Air Pollutants results in increased abundance of ceric oxide] which results in decreased oxidation of PRDX1 protein modified form (PMID 36982514)
- [Air Pollutants results in increased abundance of Particulate Matter] which results in decreased expression of PRDX4 mRNA (PMID 37586242)
- [Air Pollutants results in increased abundance of Particulate Matter] which results in increased expression of PRDX5 protein (PMID 29753072)
- dorsomorphin inhibits the reaction [[Air Pollutants results in increased abundance of Particulate Matter] which results in increased expression of PRDX5 protein] (PMID 29753072)
- [PRKAA2 protein affects the susceptibility to [Air Pollutants results in increased abundance of Particulate Matter]] which affects the expression of PRDX5 protein (PMID 29753072)
- [Air Pollutants results in increased abundance of Particulate Matter] which results in decreased expression of PRDX6 mRNA (PMID 37586242)
- [Air Pollutants results in increased abundance of [Acrolein co-treated with methacrylaldehyde co-treated with alpha-pinene co-treated with Ozone]] which results in increased expression of PREB mRNA (PMID 32699268)
- [Air Pollutants results in increased abundance of Ozone] which affects the expression of PREB mRNA (PMID 35430440)
- [Air Pollutants results in increased abundance of Particulate Matter] which results in decreased expression of PRELID1 mRNA (PMID 37586242)
- [Smoke results in increased abundance of Air Pollutants] which results in decreased expression of PRELID1 mRNA (PMID 38245732)
- [Air Pollutants results in increased abundance of Particulate Matter analog] which results in increased expression of PRELID3A mRNA (PMID 38156290)
- [Air Pollutants results in increased abundance of Particulate Matter] which results in decreased expression of PRELID3A mRNA (PMID 37586242)
- [Air Pollutants results in increased abundance of Particulate Matter] which results in increased expression of PRELID3A mRNA (PMID 38156290)
- [Air Pollutants results in increased abundance of [Acrolein co-treated with methacrylaldehyde co-treated with alpha-pinene co-treated with Ozone]] which results in increased expression of PREPL mRNA (PMID 32699268)
- [Air Pollutants results in increased abundance of Particulate Matter] which results in increased expression of PREPL mRNA (PMID 38156290)
- [Air Pollutants results in increased abundance of Ozone] which affects the expression of PREX1 mRNA (PMID 35430440)
- [Air Pollutants results in increased abundance of Particulate Matter analog] which results in decreased expression of PREX1 mRNA (PMID 38156290)
- [Air Pollutants results in increased abundance of Particulate Matter] which results in decreased expression of PREX1 mRNA (PMID 38156290)
- [Air Pollutants results in increased abundance of [Acrolein co-treated with methacrylaldehyde co-treated with alpha-pinene co-treated with Ozone]] which results in decreased expression of PRICKLE1 mRNA (PMID 32699268)
- [Air Pollutants results in increased abundance of Particulate Matter analog] which results in decreased expression of PRICKLE1 mRNA (PMID 38156290)
- [Air Pollutants results in increased abundance of Particulate Matter] which results in decreased expression of PRICKLE1 mRNA (PMID 38156290)
- [Air Pollutants results in increased abundance of Particulate Matter] which results in decreased expression of PRICKLE2 mRNA (PMID 37586242)
- [Air Pollutants results in increased abundance of Particulate Matter] which results in increased expression of PRICKLE3 mRNA (PMID 37586242)
- [Air Pollutants results in increased abundance of Ozone] which affects the expression of PRICKLE4 mRNA (PMID 35430440)
- [Air Pollutants results in increased abundance of Ozone] which affects the expression of PRIM1 mRNA (PMID 35430440)
- [Air Pollutants results in increased abundance of Particulate Matter] which results in decreased expression of PRIM1 mRNA (PMID 37586242)
- [Air Pollutants results in increased abundance of Particulate Matter] which results in decreased expression of PRIMPOL mRNA (PMID 37586242)
- PRKAA2 protein affects the reaction [[Air Pollutants results in increased abundance of Particulate Matter] which results in increased phosphorylation of RELA protein] (PMID 29753072)
- PRKAA2 protein affects the susceptibility to [Air Pollutants results in increased abundance of Particulate Matter] (PMID 29753072)
- [Air Pollutants results in increased abundance of [Acrolein co-treated with methacrylaldehyde co-treated with alpha-pinene co-treated with Ozone]] which results in increased oxidation of PRKAB1 mRNA (PMID 32699268)
- [Air Pollutants results in increased abundance of Particulate Matter] which results in increased expression of PRKAB2 mRNA (PMID 38156290)
- [Air Pollutants results in increased abundance of Ozone] which affects the expression of PRKACA mRNA (PMID 35430440)
- [Air Pollutants results in increased abundance of Particulate Matter] which results in decreased expression of PRKACG mRNA (PMID 38200189)
- [Air Pollutants results in increased abundance of [Acrolein co-treated with methacrylaldehyde co-treated with alpha-pinene co-treated with Ozone]] which results in increased expression of PRKAG1 mRNA (PMID 32699268)
- [Air Pollutants results in increased abundance of [Acrolein co-treated with methacrylaldehyde co-treated with alpha-pinene co-treated with Ozone]] which results in decreased expression of and results in increased oxidation of PRKAR1A mRNA (PMID 32699268)
- [Air Pollutants results in increased abundance of Particulate Matter] which results in increased expression of PRKAR1B mRNA (PMID 37586242)
- [Air Pollutants results in increased abundance of Particulate Matter] which results in increased expression of PRKAR1B-AS1 mRNA (PMID 38156290)
- [Air Pollutants results in increased abundance of [Acrolein co-treated with methacrylaldehyde co-treated with alpha-pinene co-treated with Ozone]] which results in increased oxidation of PRKAR2A mRNA (PMID 32699268)
- [Air Pollutants results in increased abundance of Particulate Matter] which results in decreased expression of PRKAR2B mRNA (PMID 37586242)
- [Smoke results in increased abundance of Air Pollutants] which results in decreased expression of PRKAR2B mRNA (PMID 38245732)
- [Air Pollutants results in increased abundance of Ozone] which affects the expression of PRKCB mRNA (PMID 35430440)
- [Air Pollutants results in increased abundance of Ozone] which results in increased expression of PRKCB mRNA (PMID 26035830)
- [Air Pollutants results in increased abundance of Particulate Matter] which results in decreased expression of PRKCE mRNA (PMID 38156290)
- [Air Pollutants results in increased abundance of Particulate Matter] which results in increased expression of PRKCH mRNA (PMID 37586242)
- [Air Pollutants results in increased abundance of Particulate Matter analog] which results in increased expression of PRKCQ-AS1 mRNA (PMID 38156290)
- [Air Pollutants results in increased abundance of [Acrolein co-treated with methacrylaldehyde co-treated with alpha-pinene co-treated with Ozone]] which results in increased expression of PRKCSH mRNA (PMID 32699268)
- [Air Pollutants results in increased abundance of Particulate Matter] which results in increased expression of PRKCSH mRNA (PMID 37586242)
- [Air Pollutants results in increased abundance of Particulate Matter] which results in increased expression of PRKCZ-AS1 mRNA (PMID 38156290)
- [Air Pollutants results in increased abundance of Particulate Matter] which results in decreased expression of PRKD1 mRNA (PMID 38156290)
- [Air Pollutants results in increased abundance of Ozone] which affects the expression of PRKD2 mRNA (PMID 35430440)
- [Air Pollutants results in increased abundance of [Acrolein co-treated with methacrylaldehyde co-treated with alpha-pinene co-treated with Ozone]] which results in increased oxidation of PRKDC mRNA (PMID 32699268)
- [Smoke results in increased abundance of Air Pollutants] which results in increased expression of PRKRA mRNA (PMID 38245732)
- [Air Pollutants results in increased abundance of Particulate Matter] which results in increased expression of PRLH mRNA (PMID 37586242)
- [Air Pollutants results in increased abundance of Particulate Matter analog] which results in decreased expression of PRLR mRNA (PMID 38156290)
- [Air Pollutants results in increased abundance of Particulate Matter] which results in decreased expression of PRLR mRNA (PMID 38156290)
- [Air Pollutants results in increased abundance of Particulate Matter] which results in decreased expression of PRMT3 mRNA (PMID 37586242)
- [Air Pollutants results in increased abundance of Particulate Matter] which results in increased expression of PRMT3 mRNA (PMID 38156290)
- [Air Pollutants results in increased abundance of [Acrolein co-treated with methacrylaldehyde co-treated with alpha-pinene co-treated with Ozone]] which results in increased oxidation of PRMT5 mRNA (PMID 32699268)
- [Air Pollutants results in increased abundance of Particulate Matter] which results in decreased expression of PRMT6 mRNA (PMID 37586242)
- [Air Pollutants results in increased abundance of Ozone] which affects the expression of PRNP mRNA (PMID 35430440)
- [Air Pollutants results in increased abundance of Particulate Matter] which results in increased expression of PRNP mRNA (PMID 24287918)
- [Air Pollutants results in increased abundance of Particulate Matter analog] which results in decreased expression of PROC mRNA (PMID 38156290)
- [Air Pollutants results in increased abundance of Particulate Matter] which results in decreased expression of PROC mRNA (PMID 38156290)
- [Air Pollutants results in increased abundance of Particulate Matter] which results in increased expression of PROC mRNA (PMID 37586242)
- [Air Pollutants results in increased abundance of [Acrolein co-treated with methacrylaldehyde co-treated with alpha-pinene co-treated with Ozone]] which results in increased oxidation of PROCR mRNA (PMID 32699268)
- [Air Pollutants results in increased abundance of Particulate Matter] which results in decreased expression of PROCR mRNA (PMID 37586242)
- [Smoke results in increased abundance of Air Pollutants] which results in increased expression of PRODH mRNA (PMID 38245732)
- [Air Pollutants results in increased abundance of Particulate Matter] which results in decreased expression of PRODH2 mRNA (PMID 38200189)
- [Air Pollutants results in increased abundance of Particulate Matter analog] which results in decreased expression of PROM2 mRNA (PMID 38156290)
- [Air Pollutants results in increased abundance of Particulate Matter] which results in decreased expression of PROM2 mRNA (PMID 38156290)
- [Air Pollutants results in increased abundance of [Acrolein co-treated with methacrylaldehyde co-treated with alpha-pinene co-treated with Ozone]] which results in increased oxidation of PRORP mRNA (PMID 32699268)
- [Air Pollutants results in increased abundance of [Acrolein co-treated with methacrylaldehyde co-treated with alpha-pinene co-treated with Ozone]] which results in increased oxidation of PROS1 mRNA (PMID 32699268)
- [Air Pollutants results in increased abundance of [Acrolein co-treated with methacrylaldehyde co-treated with alpha-pinene co-treated with Ozone]] which results in increased expression of PROSER2 mRNA (PMID 32699268)
- [Air Pollutants results in increased abundance of Particulate Matter] which results in increased expression of PROSER3 mRNA (PMID 37586242)
- [Air Pollutants results in increased abundance of Ozone] which affects the expression of PRPF18 mRNA (PMID 35430440)
- [Air Pollutants results in increased abundance of Particulate Matter] which results in decreased expression of PRPF19 mRNA (PMID 37586242)
- [Air Pollutants results in increased abundance of Particulate Matter] which results in decreased expression of PRPF38B mRNA (PMID 37586242)
- [Air Pollutants results in increased abundance of [Acrolein co-treated with methacrylaldehyde co-treated with alpha-pinene co-treated with Ozone]] which results in increased oxidation of PRPF39 mRNA (PMID 32699268)
- [Air Pollutants results in increased abundance of Particulate Matter] which results in decreased expression of PRPF39 mRNA (PMID 37586242)
- [Air Pollutants results in increased abundance of Particulate Matter] which results in decreased expression of PRPF40A mRNA (PMID 37586242)
- [Air Pollutants results in increased abundance of Particulate Matter] which results in decreased expression of PRPF40B mRNA (PMID 38156290)
- [Air Pollutants results in increased abundance of Particulate Matter] which results in decreased expression of PRPF4B mRNA (PMID 37586242)
- [Air Pollutants results in increased abundance of Particulate Matter] which results in decreased expression of PRPF6 mRNA (PMID 35653832)
- [Air Pollutants results in increased abundance of Ozone] which affects the expression of PRPS1 mRNA (PMID 35430440)
- [Air Pollutants results in increased abundance of Particulate Matter] which results in decreased expression of PRPS1 mRNA (PMID 37586242)
- [Air Pollutants results in increased abundance of [Acrolein co-treated with methacrylaldehyde co-treated with alpha-pinene co-treated with Ozone]] which results in increased oxidation of PRPS2 mRNA (PMID 32699268)
- [Air Pollutants results in increased abundance of Particulate Matter] which results in decreased expression of PRPS2 mRNA (PMID 37586242)
- [Air Pollutants results in increased abundance of [Acrolein co-treated with methacrylaldehyde co-treated with alpha-pinene co-treated with Ozone]] which results in increased oxidation of PRPSAP1 mRNA (PMID 32699268)
- [Air Pollutants results in increased abundance of Ozone] which affects the expression of PRPSAP2 mRNA (PMID 35430440)
- [Air Pollutants results in increased abundance of Particulate Matter] which results in decreased expression of PRPSAP2 mRNA (PMID 37586242)
- [Air Pollutants results in increased abundance of Particulate Matter] which results in decreased expression of PRR11 mRNA (PMID 38156290)
- [Air Pollutants results in increased abundance of Particulate Matter] which results in decreased expression of PRR12 mRNA (PMID 38156290)
- [Air Pollutants results in increased abundance of Particulate Matter] which results in increased expression of PRR12 mRNA (PMID 37586242)
- [Air Pollutants results in increased abundance of [Acrolein co-treated with methacrylaldehyde co-treated with alpha-pinene co-treated with Ozone]] which results in decreased expression of and results in increased oxidation of PRR13 mRNA (PMID 32699268)
- [Air Pollutants results in increased abundance of Ozone] which affects the expression of PRR14 mRNA (PMID 35430440)
- [Air Pollutants results in increased abundance of Particulate Matter] which results in increased expression of PRR14 mRNA (PMID 37586242)
- [Air Pollutants results in increased abundance of Particulate Matter] which results in decreased expression of PRR15 mRNA (PMID 38200189)
- [Smoke results in increased abundance of Air Pollutants] which results in increased expression of PRR15 mRNA (PMID 38245732)
- [Air Pollutants results in increased abundance of Particulate Matter analog] which results in decreased expression of PRR15L mRNA (PMID 38156290)
- [Air Pollutants results in increased abundance of Particulate Matter] which results in decreased expression of PRR15L mRNA (PMID 38156290)
- [Air Pollutants results in increased abundance of Particulate Matter] which results in decreased expression of PRR16 mRNA (PMID 37586242, 38156290)
- [Air Pollutants results in increased abundance of Particulate Matter analog] which results in decreased expression of PRR19 mRNA (PMID 38156290)
- [Air Pollutants results in increased abundance of Particulate Matter] which results in decreased expression of PRR19 mRNA (PMID 38156290)
- [Smoke results in increased abundance of Air Pollutants] which results in increased expression of PRR29 mRNA (PMID 38245732)
- [Air Pollutants results in increased abundance of Ozone] which affects the expression of PRR3 mRNA (PMID 35430440)
- [Air Pollutants results in increased abundance of Particulate Matter] which results in increased expression of PRR4 mRNA (PMID 37586242)
- [Smoke results in increased abundance of Air Pollutants] which results in increased expression of PRR4 mRNA (PMID 38245732)
- [Air Pollutants results in increased abundance of [Acrolein co-treated with methacrylaldehyde co-treated with alpha-pinene co-treated with Ozone]] which results in increased expression of and results in increased oxidation of PRR5L mRNA (PMID 32699268)
- [Air Pollutants results in increased abundance of Particulate Matter analog] which results in decreased expression of PRR5L mRNA (PMID 38156290)
- [Air Pollutants results in increased abundance of Particulate Matter] which results in decreased expression of PRR5L mRNA (PMID 38156290)
- [Air Pollutants results in increased abundance of Ozone] which affects the expression of PRR7 mRNA (PMID 35430440)
- [Air Pollutants results in increased abundance of Particulate Matter] which results in decreased expression of PRRC1 mRNA (PMID 37586242)
- [Air Pollutants results in increased abundance of Ozone] which affects the expression of PRRC2A mRNA (PMID 35430440)
- [Smoke results in increased abundance of Air Pollutants] which results in decreased expression of PRRC2A mRNA (PMID 38245732)
- [Air Pollutants results in increased abundance of [Acrolein co-treated with methacrylaldehyde co-treated with alpha-pinene co-treated with Ozone]] which results in increased oxidation of PRRC2C mRNA (PMID 32699268)
- [Air Pollutants results in increased abundance of Particulate Matter] which results in decreased expression of PRRG1 mRNA (PMID 37586242)
- [Air Pollutants results in increased abundance of Particulate Matter] which affects the methylation of PRRT1 gene (PMID 29935799)
- [Air Pollutants results in increased abundance of Particulate Matter analog] which results in decreased expression of PRRT2 mRNA (PMID 38156290)
- [Air Pollutants results in increased abundance of Particulate Matter] which results in decreased expression of PRRT2 mRNA (PMID 38156290)
- [Air Pollutants results in increased abundance of Particulate Matter] which results in decreased expression of PRRT3 mRNA (PMID 38156290)
- [Air Pollutants results in increased abundance of Particulate Matter] which results in decreased expression of PRRX1 mRNA (PMID 37586242)
- [Air Pollutants results in increased abundance of Particulate Matter] which results in decreased expression of PRSS12 mRNA (PMID 38156290)
- [Smoke results in increased abundance of Air Pollutants] which results in decreased expression of PRSS12 mRNA (PMID 38245732)
- [Air Pollutants results in increased abundance of Particulate Matter] which results in increased expression of PRSS21 mRNA (PMID 38156290)
- [Air Pollutants results in increased abundance of Particulate Matter analog] which results in decreased expression of PRSS23 mRNA (PMID 38156290)
- [Air Pollutants results in increased abundance of Particulate Matter] which results in decreased expression of PRSS23 mRNA (PMID 37586242, 38156290)
- [Air Pollutants results in increased abundance of Particulate Matter] which results in increased expression of PRSS27 mRNA (PMID 37586242)
- [Air Pollutants results in increased abundance of Ozone] which affects the expression of PRSS33 mRNA (PMID 35430440)
- [Air Pollutants results in increased abundance of Particulate Matter] which results in decreased expression of PRSS35 mRNA (PMID 37586242)
- [Air Pollutants results in increased abundance of Ozone] which affects the methylation of PRSS41 gene (PMID 35835166)
- [Air Pollutants results in increased abundance of Particulate Matter] which results in increased expression of PRSS8 mRNA (PMID 37586242)
- [Air Pollutants results in increased abundance of Particulate Matter] which results in decreased expression of PRTFDC1 mRNA (PMID 37586242)
- [Air Pollutants results in increased abundance of Particulate Matter] which results in increased expression of PRTFDC1 mRNA (PMID 38156290)
- [Air Pollutants results in increased abundance of Particulate Matter] which results in increased expression of PRTG mRNA (PMID 38156290)
- [Air Pollutants results in increased abundance of Particulate Matter] which results in decreased expression of PRUNE2 mRNA (PMID 37586242, 38156290)
- [Air Pollutants results in increased abundance of Particulate Matter] which results in increased expression of PRX mRNA (PMID 38156290)
- [Air Pollutants results in increased abundance of [Acrolein co-treated with methacrylaldehyde co-treated with alpha-pinene co-treated with Ozone]] which results in increased oxidation of PRXL2A mRNA (PMID 32699268)
- [Air Pollutants results in increased abundance of [Acrolein co-treated with methacrylaldehyde co-treated with alpha-pinene co-treated with Ozone]] which results in decreased expression of and results in increased oxidation of PRXL2B mRNA (PMID 32699268)
- [Air Pollutants results in increased abundance of Particulate Matter] which results in decreased expression of PRXL2B mRNA (PMID 38156290)
- [Smoke results in increased abundance of Air Pollutants] which results in decreased expression of PRXL2B mRNA (PMID 38245732)
- [Air Pollutants results in increased abundance of Particulate Matter] which results in decreased expression of PRXL2C mRNA (PMID 37586242)
- [Air Pollutants results in increased abundance of Particulate Matter analog] which results in increased expression of PSAT1 mRNA (PMID 38156290)
- [Air Pollutants results in increased abundance of Particulate Matter] which results in increased expression of PSAT1 mRNA (PMID 38156290)
- [Air Pollutants results in increased abundance of Particulate Matter analog] which results in decreased expression of PSCA mRNA (PMID 38156290)
- [Air Pollutants results in increased abundance of Particulate Matter] which affects the expression of PSCA mRNA (PMID 35248564)
- [Air Pollutants results in increased abundance of Particulate Matter] which results in decreased expression of PSCA mRNA (PMID 38156290)
- [Air Pollutants results in increased abundance of Particulate Matter] which results in increased expression of PSD mRNA (PMID 37586242)
- [Air Pollutants results in increased abundance of Particulate Matter] which results in decreased expression of PSD3 mRNA (PMID 37586242)
- [Air Pollutants results in increased abundance of Particulate Matter] which results in increased expression of PSD4 mRNA (PMID 37586242)
- [Smoke results in increased abundance of Air Pollutants] which results in increased expression of PSENEN mRNA (PMID 38245732)
- [Air Pollutants results in increased abundance of Particulate Matter] which results in decreased expression of PSG4 mRNA (PMID 26382838)
- [Air Pollutants results in increased abundance of Particulate Matter] which results in decreased expression of PSG5 mRNA (PMID 37586242)
- [Air Pollutants results in increased abundance of Particulate Matter] which results in decreased expression of PSIP1 mRNA (PMID 37586242)
- [Air Pollutants results in increased abundance of Particulate Matter] which results in decreased expression of PSMA1 mRNA (PMID 37586242)
- [Air Pollutants results in increased abundance of Ozone] which affects the expression of PSMA2 mRNA (PMID 35430440)
- [Air Pollutants results in increased abundance of Particulate Matter] which results in decreased expression of PSMA2 mRNA (PMID 37586242, 38156290)
- [Air Pollutants results in increased abundance of [Acrolein co-treated with methacrylaldehyde co-treated with alpha-pinene co-treated with Ozone]] which results in increased oxidation of PSMA3 mRNA (PMID 32699268)
- [Air Pollutants results in increased abundance of Ozone] which affects the expression of PSMA4 mRNA (PMID 35430440)
- [Air Pollutants results in increased abundance of Particulate Matter] which results in decreased expression of PSMA4 mRNA (PMID 37586242)
- [Air Pollutants results in increased abundance of [Acrolein co-treated with methacrylaldehyde co-treated with alpha-pinene co-treated with Ozone]] which results in increased oxidation of PSMA5 mRNA (PMID 32699268)
- [Air Pollutants results in increased abundance of Particulate Matter] which results in decreased expression of PSMA5 mRNA (PMID 37586242)
- [Air Pollutants results in increased abundance of Ozone] which affects the expression of PSMA6 mRNA (PMID 35430440)
- [Smoke results in increased abundance of Air Pollutants] which results in decreased expression of PSMA6 mRNA (PMID 38245732)
- [Air Pollutants results in increased abundance of [Acrolein co-treated with methacrylaldehyde co-treated with alpha-pinene co-treated with Ozone]] which results in increased expression of PSMA7 mRNA (PMID 32699268)
- [Air Pollutants results in increased abundance of Ozone] which affects the expression of PSMA7 mRNA (PMID 35430440)
- [Smoke results in increased abundance of Air Pollutants] which results in increased expression of PSMA7 mRNA (PMID 38245732)
- [Air Pollutants results in increased abundance of Particulate Matter] which results in decreased expression of PSMB1 mRNA (PMID 37586242)
- [Air Pollutants results in increased abundance of Particulate Matter] which results in decreased expression of PSMB10 mRNA (PMID 37586242)
- [Air Pollutants results in increased abundance of Ozone] which affects the expression of PSMB2 mRNA (PMID 35430440)
- [Air Pollutants results in increased abundance of Particulate Matter] which results in decreased expression of PSMB4 mRNA (PMID 37586242)
- [Air Pollutants results in increased abundance of Particulate Matter] which results in decreased expression of PSMB5 mRNA (PMID 37586242)
- [Air Pollutants results in increased abundance of Particulate Matter] which results in decreased expression of PSMB6 mRNA (PMID 37586242)
- [Air Pollutants results in increased abundance of Particulate Matter] which results in decreased expression of PSMB8 mRNA (PMID 37586242)
- [Air Pollutants results in increased abundance of Particulate Matter] which results in decreased expression of PSMB8-AS1 mRNA (PMID 38156290)
- [Air Pollutants results in increased abundance of Particulate Matter] which results in decreased expression of PSMB9 mRNA (PMID 38156290)
- [Smoke results in increased abundance of Air Pollutants] which results in decreased expression of PSMB9 mRNA (PMID 38245732)
- [Air Pollutants results in increased abundance of Particulate Matter] which results in decreased expression of PSMC2 mRNA (PMID 37586242)
